POR1 is a mitochondria phospholipid scramblase involved in transbilayer translocation of phospholipids
GO-CAM causal activity model. Organism: Saccharomyces cerevisiae S288C.

Activities:
1. phospholipid scramblase activity, enabled by POR1 [PMID 38065946]
   occurs in: mitochondrial outer membrane [PMID 16689936, PMID 38065946, PMID 7499333]
   part of: phospholipid translocation [PMID 38065946]

Gene products: POR1